Regulon: RyhB regulon
Organism: Escherichia coli K-12 MG1655
Source: RegulonDB 14.5
Regulator type: small RNA
Targets: 45 genes (2 activated, 43 repressed, 0 both)
Sequences: binding site in capitals, flanks in lower case
Encoded by: ryhB
Also called: SraI; PsrA18; RyhB; IS176; RyhB small regulatory RNA involved in iron homeostasis

Regulated transcription units and genes:
- sodB: sodB, superoxide dismutase (Fe)
    repressor, site attaataataAAGGAGAGTAGCAATGTcattcgaatt at -5.0 from the first gene; strong evidence (site mutation; inferred from physical interaction; inferred from expression pattern). PMID 14617150, 15781494, 17264113, 21289064, 34210798, 36409892
- sdhCDAB-sucABCD-sdhX: sdhC, succinate:quinone oxidoreductase, membrane protein SdhC; sdhD, succinate:quinone oxidoreductase, membrane protein SdhD; sdhA, succinate:quinone oxidoreductase, FAD binding protein; sdhB, succinate:quinone oxidoreductase, [Fe-S] cluster binding protein; b0725; sucA, subunit of E1(0) component of 2-oxoglutarate dehydrogenase; sucB, 2-oxoglutarate dehydrogenase E2 subunit; sucC, succinyl-CoA synthetase subunit β; sucD, succinyl-CoA synthetase subunit α; sdhX, small regulatory RNA SdhX
    repressor, site aaatctccttTGTTATTACTGTCGTGCTTTCACTTCTCGCAGGAGTCCTcgtatggtaa at 360.0 from the first gene; weak evidence (inferred from mutant phenotype; inferred from physical interaction). PMID 11917098, 14739933
    repressor, site taagaacagcATGTGGGCgttattcatg at -11.5 from the first gene; strong evidence (inferred from expression pattern; site mutation; inferred from physical interaction). PMID 22474262
- uof-fur: uof, RyhB-regulated fur leader peptide; fur, DNA-binding transcriptional dual regulator Fur
    repressor, site tttcatttagGCGTGGCAATTCTATAATGATACGCATTATCTCAAGAGCAAATTCTGTCacttcttcta at 8.0 from the first gene; strong evidence (inferred from expression pattern; site mutation). PMID 17268550
- iscRSUA: iscR, DNA-binding transcriptional dual regulator IscR; iscS, cysteine desulfurase IscS; iscU, scaffold protein for [Fe-S] cluster assembly; iscA, iron-sulfur cluster insertion protein IscA
    repressor, site ccttgcattgAGTGATGTACGGAGTTTATAGAGCAatgaaattac at 587.0 from the first gene; strong evidence (inferred from expression pattern; site mutation; inferred from physical interaction). PMID 19407815, 21289064
- cysE: cysE, serine acetyltransferase
    repressor, site tgtggagtaaGCAATGTCGTGTgaagaactgg at 2.5 from the first gene; strong evidence (inferred from expression pattern; site mutation; inferred from physical interaction). PMID 20696910
- shiA: shiA, shikimate:H+ symporter
    activator, site gtctcataagGTTCGTTTATAGATCGACGGCAATGTGAGTTACCTTTTCCATACTAATTAtaaaaagaca at -52.5 from the first gene; strong evidence (inferred from expression pattern; site mutation). PMID 17542919
- fumA: fumA, fumarase A
    repressor, site aggcagtaagTGAGAGAACAATGTCaaacaaaccc at -3.0 from the first gene; weak evidence (inferred from expression pattern; inferred from physical interaction). PMID 11917098, 16199566, 21289064
- sodA: sodA, superoxide dismutase (Mn)
    repressor, site gccgcccgacAATACTGGAGATGAATATGAGctataccctg at -6.0 from the first gene; weak evidence (inferred from expression pattern). PMID 22393021
- msrB: msrB, methionine sulfoxide reductase B
    repressor, site atcagtcacgTAATGTGAGCAcgattaaagt at -29.0 from the first gene; strong evidence (inferred from direct assay; inferred from expression pattern; site mutation). PMID 23671689
    repressor, site taaagtgagaTGTGAGCAAATGgctaataaac at -3.5 from the first gene; strong evidence (inferred from direct assay; inferred from expression pattern; site mutation). PMID 23671689
- nirB: nirB, nitrite reductase (NADH) large subunit
    repressor, site aaaagaaatcGAGGCAAAAATGAGCAAAGTcagactcgca at 0.5 from the first gene; strong evidence (inferred by computational analysis; inferred from expression pattern; site mutation). PMID 23980183
- erpA: erpA, iron-sulfur cluster insertion protein ErpA
    repressor, site ccgatgtcgtTTGGAGCAAAATATGAGTGATGACGtagcactgcc at 0.0 from the first gene; strong evidence (inferred from expression pattern; inferred from mutant phenotype; site mutation). PMID 23980183, 27651365
- marA: marA, DNA-binding transcriptional dual regulator MarA
    repressor, site aaacaaaaaaGAGGTATGACGATGTccagacgcaa at -4.0 from the first gene; weak evidence (inferred by computational analysis; inferred from expression pattern). PMID 23980183
- hemB: hemB, porphobilinogen synthase
    repressor, site gatgaagagaAAGTCGTGCTCGAAAGCTTAGGTTCgattaagcgt at 886.0 from the first gene; weak evidence (inferred by computational analysis; inferred from expression pattern). PMID 24188714
- hemH: hemH, ferrochelatase
    repressor, site aggtcatattCAGGTGATGTGCCCGGGCTTTGCTGCGGATTGTCTggagacgctg at 803.0 from the first gene; weak evidence (inferred by computational analysis; inferred from expression pattern). PMID 24188714
- cirA: cirA, ferric catecholate outer membrane transporter CirA
    activator, site aggggacgtgAAGAAGATGTGAGCGATaacccatttt at -49.0 from the first gene; strong evidence (inferred from expression pattern; site mutation; inferred from physical interaction). PMID 24065131
- acnB: acnB, AcnB
    repressor, site ctatgacaatGAGAGCGAGGAGAACCGTCGTGCTAGAAgaataccgta at -5.5 from the first gene; weak evidence (inferred from mutant phenotype). PMID 16199566, 25092924
- grxD: grxD, glutaredoxin 4
    repressor; weak evidence (inferred from mutant phenotype). PMID 25891076
- bfr: bfr, bacterioferritin
    repressor; weak evidence (inferred from expression pattern). PMID 11917098
- nuoABCEFGHIJKLMN: nuoA, NADH:quinone oxidoreductase subunit A; nuoB, NADH:quinone oxidoreductase subunit B; nuoC, NADH:quinone oxidoreductase subunit CD; nuoE, NADH:quinone oxidoreductase subunit E; nuoF, NADH:quinone oxidoreductase subunit F; nuoG, NADH:quinone oxidoreductase subunit G; nuoH, NADH:quinone oxidoreductase subunit H; nuoI, NADH:quinone oxidoreductase subunit I; nuoJ, NADH:quinone oxidoreductase subunit J; nuoK, NADH:quinone oxidoreductase subunit K; nuoL, NADH:quinone oxidoreductase subunit L; nuoM, NADH:quinone oxidoreductase subunit M; nuoN, NADH:quinone oxidoreductase subunit N
    repressor, site cgctacttttGATGAGTAAGCAATGAGTATGTCaacatccact at -1.0 from the first gene; strong evidence (site mutation). PMID 31009454
- sucC: sucC, succinyl-CoA synthetase subunit β
    repressor, site ttactgaaggATGGACAGaacacatgaa at -9.5 from the first gene; strong evidence (inferred from expression pattern; site mutation). PMID 34543491
- yieP: yieP, DNA-binding transcriptional dual regulator YieP
    repressor; weak evidence (inferred from expression pattern). PMID 38980083
